MNXR156401: 6 acetylthiohexanoic acid transport via diffusion extracellular to periplasm

Reaction: 6 acetylthiohexanoic acid (MNXM1091995) [side 1] = 6 acetylthiohexanoic acid (MNXM1091995) [side 2]
Mass and charge balanced. Transport between compartments.
Compounds:
- 6 acetylthiohexanoic acid (MNXM1091995; biggM:6atha)

The same reaction in each source database:
- BiGG 6ATHAtexi (6 acetylthiohexanoic acid transport via diffusion extracellular to periplasm): 6 acetylthiohexanoic acid [periplasm] = 6 acetylthiohexanoic acid [extracellular]
- BiGG EX_6atha_e (6 acetylthiohexanoic acid exchange): 6 acetylthiohexanoic acid [model boundary] = 6 acetylthiohexanoic acid [extracellular]
